# PAFAH1B1
Organism: Homo sapiens
Identifier: P43034
Protein name: Platelet-activating factor acetylhydrolase IB subunit beta

Regulation collected from pathway and interaction resources:
DISC1 (Disrupted in schizophrenia 1 protein) activates PAFAH1B1 [IntAct, SIGNOR, SPIKE; PMID 29961565, 31413325, 17202468, 17043677, 17145710]
HSP90AA1 (Heat shock protein HSP 90-alpha) activates PAFAH1B1 [HINT, IntAct, SIGNOR, Wang; PMID 20133715, 20675372]
CSNK2A1 (Casein kinase II subunit alpha) activates PAFAH1B1 [HPRD, PhosphoPoint, Wang; PMID 10491172]
NUDCD2 (NudC domain-containing protein 2) activates PAFAH1B1 [IntAct, SIGNOR; PMID 20133715]
Signalling regulators without a cited paper, each activates PAFAH1B1: PLK1 [Wang]
Binding partners, no direction known: DAB1 [HPRD, Wang; PMID 14578885]; DCTN1 [HPRD, Wang; PMID 11889140, 14584027]; DCX [HINT, HPRD; PMID 11001923, 12885786]; DYNC1I2 [HINT, Wang; PMID 35271311, 38547289]; KARS1 [HPRD, SPIKE; PMID 16169070]; NDE1 [HINT, HPRD, Lit-BM-17, Wang; PMID 10931877, 12885786, 11163258, 27173435]; NUDC [HINT, HPRD, Lit-BM-17; PMID 12885786, 20675372, 9601647, 11734602]; PAFAH1B1 [BioGRID, HINT, HPRD, Lit-BM-17; PMID 16258276, 12885786, 32341549, 36692009, 37322240, 38547289, 11889140]; PAFAH1B2 [HINT, HPRD, IntAct, Lit-BM-17; PMID 10727864, 12885786, 15572112, 33961781, 19622634, 27173435]; PAFAH1B3 [HINT, HPRD, IntAct, Lit-BM-17; PMID 10727864, 33961781, 28514442, 19622634, 26186194]; TUBA1A [HPRD, Wang; PMID 9384577]

Intercellular roles and location: intracellular